Reactions with no subsystem in Homo sapiens (part 2 of 12)
Subsystem of Bordbar2010_Macrophage_Metabolism (BioModels MODEL1011090001), a genome-scale metabolic model of Homo sapiens. It holds 1826 reactions.

- 1-alkyl 2-acylglycerol + CDPcholine C14H25N4O11P2 -> 1-alkyl 2-acylglycerol 3-phosphocholine + CMP C9H12N3O8P + H+ + H2O in the cytoplasm. Alkyl acylglycerol phosphocholine transferase, no gene assigned.
- 1-alkyl 2-acylglycerol 3-phosphocholine + H2O -> R total 2 position + 1-alkyl 2-lysoglycerol 3-phosphocholine + H+ in the cytoplasm. Phospholipase A2, no gene assigned.
- R total 2 position + 1-alkylglycerol 3-phosphate (homo sapiens) + H+ -> 1-alkyl 2-acylglycerol 3-phosphate + H2O in the cytoplasm. Alkyl glycerol phosphate acyltransferase, no gene assigned.
- 1-alkyl 2-acylglycerol 3-phosphate + H2O -> 1-alkyl 2-acylglycerol + Phosphate in the cytoplasm. Alkyl glycerol phosphate hydrolase, no gene assigned.
- 1-alkyl 2-acylglycerol + CDPethanolamine C11H19N4O11P2 + H+ -> 1-alkyl 2-acylglycerol 3-phosphoethanolamine + CMP C9H12N3O8P + H2O in the cytoplasm. Alkyl acylglycerol phosphoethanolamine transferase, no gene assigned.
- 1-alkyl 2-acylglycerol 3-phosphoethanolamine + H+ + NADPH + O2 -> 1-alkenyl 2-acylglycerol 3-phosphoethanolamine plasmalogen (homo sapiens) + 2 H2O + NADP+ in the cytoplasm. Alkyl acyl glycerophosphoethanolamine desaturase, no gene assigned.
- CDP diacylglycerol (homo sapiens) + Myo-Inositol <-> CMP C9H12N3O8P + H+ + Phosphatidylinositol (homo sapiens) in the cytoplasm. Phosphatidylinositol synthase (Homo sapiens), no gene assigned.
- ATP C10H12N5O13P3 + CMP C9H12N3O8P <-> ADP C10H12N5O10P2 + CDP C9H12N3O11P2 in the cytoplasm. Cytidylate kinase (CMP) (EC 2.7.4.14, 2.7.4.25), no gene assigned.
- CMP C9H12N3O8P + DGTP C10H12N5O13P3 <-> CDP C9H12N3O11P2 + DGDP C10H12N5O10P2 in the cytoplasm. Cytidylate kinase (CMP,dGTP), no gene assigned.
- CMP C9H12N3O8P + GTP C10H12N5O14P3 <-> CDP C9H12N3O11P2 + GDP C10H12N5O11P2 in the cytoplasm. Cytidylate kinase (CMP)(GTP), no gene assigned.
- CTP C9H12N3O14P3 + DCMP C9H12N3O7P <-> CDP C9H12N3O11P2 + DCDP C9H12N3O10P2 in the cytoplasm. CYTK5, no gene assigned.
- CMP C9H12N3O8P + CTP C9H12N3O14P3 <-> 2 CDP C9H12N3O11P2 in the cytoplasm. CYTK6, no gene assigned.
- CMP C9H12N3O8P + UTP C9H11N2O15P3 <-> CDP C9H12N3O11P2 + UDP C9H11N2O12P2 in the cytoplasm. Cytidylate kinase (CMP,UTP), no gene assigned.
- CMP C9H12N3O8P + DATP C10H12N5O12P3 <-> CDP C9H12N3O11P2 + DADP C10H12N5O9P2 in the cytoplasm. Cytidylate kinase (CMP,dATP), no gene assigned.
- CMP C9H12N3O8P + DCTP C9H12N3O13P3 <-> CDP C9H12N3O11P2 + DCDP C9H12N3O10P2 in the cytoplasm. Cytidylate kinase (CMP,dCTP), no gene assigned.
- ATP C10H12N5O13P3 + CDP C9H12N3O11P2 <-> ADP C10H12N5O10P2 + CTP C9H12N3O14P3 in the cytoplasm. Nucleoside-diphosphate kinase (ATP:CDP) (EC 2.7.4.6), no gene assigned.
- CTP C9H12N3O14P3 + H+ + Phosphatidic acid (homo sapiens) -> CDP diacylglycerol (homo sapiens) + Diphosphate in the cytoplasm. Phosphatidate cytidylyltransferase, no gene assigned.
- CDP diacylglycerol (homo sapiens) + Phosphatidylglycerol (homo sapiens) -> Cardiolipin (homo sapiens) + CMP C9H12N3O8P + H+ in the cytoplasm. Cardiolipin synthase (homo sapiens), no gene assigned.
- CMP C9H12N3O8P + H2O -> Cytidine + Phosphate in the cytoplasm. 5'-nucleotidase (CMP) (EC 3.1.3.5, 3.1.3.91), no gene assigned.
- Cytidine + H+ + H2O -> Ammonium + Uridine in the cytoplasm. Cytidine deaminase (EC 3.5.4.5), no gene assigned.
- Phosphate + Uridine <-> Alpha-D-Ribose 1-phosphate + Uracil in the cytoplasm. Pyrimidine-nucleoside phosphorylase (uracil) (EC 2.4.2.2, 2.4.2.3), no gene assigned.
- Phosphate + N Ribosylnicotinamide C11H15N2O5 <-> H+ + Nicotinamide + Alpha-D-Ribose 1-phosphate in the cytoplasm. Purine nucleoside phosphorylase (EC 2.4.2, 2.4.2.1), no gene assigned.
- H+ + Nicotinamide + 5-Phospho-alpha-D-ribose 1-diphosphate -> NMN C11H14N2O8P + Diphosphate in the cytoplasm. NMN synthetase (EC 2.4.2.12), no gene assigned.
- ATP C10H12N5O13P3 + H+ + NMN C11H14N2O8P <-> NAD+ + Diphosphate in the cytoplasm. NMNATr, no gene assigned.
- S-Adenosyl-L-methionine + Nicotinamide -> 1 Methylnicotinamide C7H9N2O + S-Adenosyl-L-homocysteine in the cytoplasm. Nicotinamide N methyltransferase (EC 2.1.1.1), no gene assigned.
- Alpha-D-Ribose 1-phosphate <-> Alpha-D-Ribose 5-phosphate in the cytoplasm. Phosphopentomutase (EC 5.4.2, 5.4.2.2, 5.4.2.7), no gene assigned.
- ATP C10H12N5O13P3 + Alpha-D-Ribose 5-phosphate <-> AMP C10H12N5O7P + H+ + 5-Phospho-alpha-D-ribose 1-diphosphate in the cytoplasm. Phosphoribosylpyrophosphate synthetase (EC 2.7.6.1), no gene assigned.
- gln-L + H2O + 5-Phospho-alpha-D-ribose 1-diphosphate -> glu-L + Diphosphate + 5-Phospho-beta-D-ribosylamine in the cytoplasm. Glutamine phosphoribosyldiphosphate amidotransferase (EC 2.4.2.14), no gene assigned.
- Guanine + 5-Phospho-alpha-D-ribose 1-diphosphate -> GMP C10H12N5O8P + Diphosphate in the cytoplasm. Guanine phosphoribosyltransferase (EC 2.4.2.22, 2.4.2.7, 2.4.2.8), no gene assigned.
- ATP C10H12N5O13P3 + GMP C10H12N5O8P <-> ADP C10H12N5O10P2 + GDP C10H12N5O11P2 in the cytoplasm. Guanylate kinase (GMP:ATP) (EC 2.7.4.8), no gene assigned.
- GMP C10H12N5O8P + 2 H+ + NADPH -> IMP C10H11N4O8P + NADP+ + Ammonium in the cytoplasm. GMP reductase (EC 1.7.1.7), no gene assigned.
- H2O + IMP C10H11N4O8P + NAD+ -> H+ + NADH + Xanthosine 5'-phosphate in the cytoplasm. IMP dehydrogenase (EC 1.1.1.205), no gene assigned.
- ATP C10H12N5O13P3 + gln-L + H2O + Xanthosine 5'-phosphate -> AMP C10H12N5O7P + glu-L + GMP C10H12N5O8P + 2 H+ + Diphosphate in the cytoplasm. GMP synthase (EC 6.3.5.2), no gene assigned.
- GMP C10H12N5O8P + H2O -> Guanosine + Phosphate in the cytoplasm. 5'-nucleotidase (GMP) (EC 3.1.3.5), no gene assigned.
- Guanosine + Phosphate <-> Guanine + Alpha-D-Ribose 1-phosphate in the cytoplasm. Purine-nucleoside phosphorylase (Guanosine) (EC 2.4.2.1, 2.4.2.15), no gene assigned.
- H2O + Xanthosine 5'-phosphate -> Phosphate + Xanthosine in the cytoplasm. 5'-nucleotidase (XMP) (EC 3.1.3.5), no gene assigned.
- H2O + IMP C10H11N4O8P -> Inosine + Phosphate in the cytoplasm. 5'-nucleotidase (IMP) (EC 3.1.3.5, 3.1.3.99), no gene assigned.
- 2 H+ + 5-Phospho-alpha-D-ribose 1-diphosphate + Quinolinate -> CO2 + Nicotinate D-ribonucleotide + Diphosphate in the cytoplasm. Nicotinate-nucleotide diphosphorylase (carboxylating) (EC 2.4.2.19), no gene assigned.
- H2O + Nicotinate D-ribonucleotide -> Nicotinate D-ribonucleoside + Phosphate in the cytoplasm. 5'-nucleotidase (EC 3.1.3.-, 3.1.3.5), no gene assigned.
- Orotidine 5'-phosphate + Diphosphate <-> Orotate C5H3N2O4 + 5-Phospho-alpha-D-ribose 1-diphosphate in the cytoplasm. Orotate phosphoribosyltransferase (EC 2.4.2.10), no gene assigned.
- Alpha-D-Ribose 5-phosphate <-> ru5p-D in the cytoplasm. Ribose-5-phosphate isomerase (EC 5.3.1.6), no gene assigned.
- ru5p-D <-> xu5p-D in the cytoplasm. Ribulose 5-phosphate 3-epimerase (EC 5.1.3.1), no gene assigned.
- Alpha-D-Ribose 5-phosphate + xu5p-D <-> Glyceraldehyde 3-phosphate + Sedoheptulose 7-phosphate in the cytoplasm. Transketolase (EC 2.2.1.1), no gene assigned.
- D-Fructose 1,6-bisphosphate <-> Dihydroxyacetone phosphate + Glyceraldehyde 3-phosphate in the cytoplasm. Fructose-bisphosphate aldolase (EC 4.1.2.13), no gene assigned.
- Dihydroxyacetone phosphate + H2O -> Dihydroxyacetone + Phosphate in the cytoplasm. Alkaline phosphatase (EC 3.1.3, 3.1.3.1, 3.1.3.2), no gene assigned.
- Rtotalcoa c + Dihydroxyacetone phosphate -> Acyl-dihydroxyacetone phosphate + CoA in the cytoplasm. Dihydroxyacetone phosphate acyltransferase, no gene assigned.
- D-Fructose 1-phosphate <-> Dihydroxyacetone phosphate + D-Glyceraldehyde in the cytoplasm. D Fructose 1 phosphate D glyceraldehyde 3 phosphate lyase (EC 4.1.2.13), no gene assigned.
- xu1p-D <-> Dihydroxyacetone phosphate + Glycolaldehyde in the cytoplasm. D-Fructose 1-phosphate D-glyceraldehyde-3-phosphate-lyase (EC 4.1.2.19), no gene assigned.
- Glycerol 3-phosphate + NAD+ <-> Dihydroxyacetone phosphate + H+ + NADH in the cytoplasm. Glycerol-3-phosphate dehydrogenase (NAD) (EC 1.1.1.8, 1.1.1.94), no gene assigned.
- Dihydroxyacetone phosphate -> Methylglyoxal + Phosphate in the cytoplasm. Methylglyoxal synthase (EC 4.2.3.3), no gene assigned.
- H2O + Methylglyoxal + NADP+ -> 2 H+ + NADPH + Pyruvate in the cytoplasm. Aldose reductase (EC 1.2.1.19, 1.2.1.23, 1.2.1.49), no gene assigned.
- H+ + Methylglyoxal + NADPH -> Acetol cytosol + NADP+ in the cytoplasm. Aldose reductase (methylglyoxal) (EC 1.1.1, 1.1.1.-), no gene assigned.
- Acetol cytosol + H+ + NADPH + O2 -> 2 H2O + Methylglyoxal + NADP+ in the cytoplasm. Acetol monooxygenase, no gene assigned.
- lald-D + NADP+ <-> H+ + Methylglyoxal + NADPH in the cytoplasm. D-lactaldehyde dehydrogenase, no gene assigned.
- H+ + Methylglyoxal + NADPH -> lald-D + NADP+ in the cytoplasm. D-Lactaldehyde:NADP+ 1-oxidoreductase, no gene assigned.
- lald-D + NAD+ -> H+ + Methylglyoxal + NADH in the cytoplasm. Alcohol dehydrogenase (D-lactaldehyde), no gene assigned.
- H+ + Methylglyoxal + NADH -> lald-D + NAD+ in the cytoplasm. D-Lactaldehyde:NAD+ 1-oxidoreductase (EC 1.1.1.78, 1.1.1.79), no gene assigned.
- Reduced glutathione + lald-D + NAD+ <-> H+ + (R)-S-Lactoylglutathione + NADH in the cytoplasm. D-Lactaldehyde NAD+ oxidoreductase (glutathione-formylating), no gene assigned.
- H2O + (R)-S-Lactoylglutathione -> Reduced glutathione + H+ + lac-D in the cytoplasm. Hydroxyacylglutathione hydrolase (EC 3.1.2.6), no gene assigned.
- Dehydroascorbate + 2 Reduced glutathione -> ascb-L + Oxidized glutathione in the cytoplasm. Glutathione dehydrogenase (dehydroascorbate reductase) (EC 1.8.5.1), no gene assigned.
- ascb-L + 2 H+ + 2 Superoxide anion -> Dehydroascorbate + 2 Hydrogen peroxide in the cytoplasm. Ascorbic acid oxidase, no gene assigned.
- Dehydroascorbate + H2O -> 2,3-Dioxo-L-gulonate + H+ in the cytoplasm. L-Dehydroascorbate lactonohydrolase (EC 3.1.1.17), no gene assigned.
- 2,3-Dioxo-L-gulonate + H2O -> CO2 + L-lyxonate in the cytoplasm. 2,3-dioxo-L-gulonate decarboxylase (L-lyxonate-forming) (EC 4.1.1.-), no gene assigned.
- 2,3-Dioxo-L-gulonate + H2O -> CO2 + L-Xylonate in the cytoplasm. 2,3-dioxo-L-gulonate decarboxylase (L-xylonate-forming) (EC 4.1.1.-), no gene assigned.
- 2,3-Dioxo-L-gulonate + Hydrogen peroxide -> 2 H+ + Oxalate + L-Threonate in the cytoplasm. 2,3-dioxo-L-gulonate:hydrogen peroxide oxireductase, no gene assigned.
- 2,3-Dioxo-L-gulonate + H2O -> L-Erythrulose + H+ + Oxalate in the cytoplasm. 2,3-dioxo-L-gulonate:hydrogen peroxide oxireductase, no gene assigned.
- Dehydroascorbate + H+ + NADPH -> ascb-L + NADP+ in the cytoplasm. Dehydroascorbate reductase, no gene assigned.
- ascb-L + Dopamine + O2 -> Dehydroascorbate + H2O + Norepinephrine in the cytoplasm. Dopamine beta-monooxygenase (EC 1.14.17.1), no gene assigned.
- H2O + Norepinephrine + O2 -> 3,4-Dihydroxymandelaldehyde + Hydrogen peroxide + Ammonium in the cytoplasm. 4-[(1R)-2-Amino-1-hydroxyethyl]-1,2-benzenediol:oxygen oxidoreductase(deaminating)(flavin-containing) (EC 1.4.3.4), no gene assigned.
- S-Adenosyl-L-methionine + Norepinephrine -> Adrenaline + S-Adenosyl-L-homocysteine + H+ in the cytoplasm. Noradrenaline N-methyltransferase (EC 2.1.1.28), no gene assigned.
- Adrenaline + H2O + O2 -> 3,4-Dihydroxymandelaldehyde + Hydrogen peroxide + Methylamine in the cytoplasm. 4-[(1R)-1-Hydroxy-2-(methylamino)ethyl]-1,2-benzenediol:oxygen oxidoreductase(deaminating)(flavin-containing) (EC 1.4.3.4), no gene assigned.
- H2O + Methylamine + O2 -> Formaldehyde + Hydrogen peroxide + Ammonium in the cytoplasm. Methylamine:oxygen oxidoreductase (deaminating) (copper-containing) (EC 1.4.3.21, 1.4.3.6), no gene assigned.
- Methanol + NAD+ <-> Formaldehyde + H+ + NADH in the cytoplasm. Alcohol dehydrogenase (methanol) (EC 1.1.1.244), no gene assigned.
- Adrenaline + S-Adenosyl-L-methionine -> S-Adenosyl-L-homocysteine + H+ + Metanephrine in the cytoplasm. S-Adenosyl-L-methionine:catechol O-methyltransferase (EC 2.1.1.6), no gene assigned.
- Norepinephrine + 3'-Phosphoadenylyl sulfate -> H+ + Sulfate derivative of norepinephrine + Adenosine 3',5'-bisphosphate in the cytoplasm. Norepinephrine Sulfotransferase, no gene assigned.
- H2O + Adenosine 3',5'-bisphosphate -> AMP C10H12N5O7P + Phosphate in the cytoplasm. 3',5'-bisphosphate nucleotidase (EC 3.1.3.7, 3.1.3.97), no gene assigned.
- S-Adenosyl-L-methionine + Norepinephrine -> S-Adenosyl-L-homocysteine + H+ + normete-L in the cytoplasm. S-Adenosyl-L-methionine:catechol O-methyltransferase (EC 2.1.1.6), no gene assigned.
- H2O + normete-L + O2 -> 3-Methoxy-4-hydroxyphenylglycolaldehyde + Hydrogen peroxide + Ammonium in the cytoplasm. Monoamine oxidase (L-Normetanephrine) (EC 1.4.3.4), no gene assigned.
- 3-Methoxy-4-hydroxyphenylglycolaldehyde + H2O + NAD+ -> 3-Methoxy-4-hydroxymandelate + 2 H+ + NADH in the cytoplasm. 3-Methoxy-4-hydroxyphenylglycolaldehyde:NAD+ oxidoreductase (EC 1.2.1.5), no gene assigned.
- 3-Methoxy-4-hydroxyphenylglycolaldehyde + H2O + NADP+ <-> 3-Methoxy-4-hydroxymandelate + 2 H+ + NADPH in the cytoplasm. 3MOX4HOXPGALDOX(NADP), no gene assigned.
- Oxidized glutathione + H+ + NADPH -> 2 Reduced glutathione + NADP+ in the cytoplasm. GTHO, no gene assigned.
- 2 Reduced glutathione + Hydrogen peroxide <-> Oxidized glutathione + 2 H2O in the cytoplasm. GTHP, no gene assigned.
- Reduced glutathione + Methylglyoxal -> (R)-S-Lactoylglutathione in the cytoplasm. Lactoylglutathione lyase (EC 4.4.1.5), no gene assigned.
- H2O + lald-D + NAD+ -> 2 H+ + lac-D + NADH in the cytoplasm. Lactaldehyde dehydrogenase (EC 1.2.1.23, 1.2.1.3), no gene assigned.
- H+ + lald-D + NADH -> (R)-Propane-1,2-diol + NAD+ in the cytoplasm. PPDOx, no gene assigned.
- (R)-Propane-1,2-diol + NAD+ -> H+ + lald-D + NADH in the cytoplasm. Alcohol dehydrogenase (D-1,2-propanediol) (EC 1.1.1.77), no gene assigned.
- H+ + lald-D + NADPH -> (R)-Propane-1,2-diol + NADP+ in the cytoplasm. Propane-1,2-diol:NADP+ 1-oxidoreductase (EC 1.1.1), no gene assigned.
- Acetol cytosol + H+ + NADPH -> (S)-Propane-1,2-diol + NADP+ in the cytoplasm. Aldose reductase (acetol), no gene assigned.
- (S)-Propane-1,2-diol + NAD+ -> H+ + lald-L + NADH in the cytoplasm. ALCD21_L, no gene assigned.
- lald-L + NAD+ -> H+ + Methylglyoxal + NADH in the cytoplasm. Alcohol dehydrogenase (L-lactaldehyde) (EC 1.1.1.21, 1.1.1.6, 1.1.1.78), no gene assigned.
- H2O + lald-L + NAD+ -> 2 H+ + lac-L + NADH in the cytoplasm. Lactaldehyde dehydrogenase (EC 1.2.1.22), no gene assigned.
- Dihydroxyacetone phosphate <-> Glyceraldehyde 3-phosphate in the cytoplasm. Triose-phosphate isomerase (EC 5.3.1.1), no gene assigned.
- Glyceraldehyde 3-phosphate + NAD+ + Phosphate <-> 3-Phospho-D-glyceroyl phosphate + H+ + NADH in the cytoplasm. Glyceraldehyde-3-phosphate dehydrogenase (EC 1.2.1.12, 1.2.1.59), no gene assigned.
- 3-Phospho-D-glyceroyl phosphate + H2O -> 3-Phospho-D-glycerate + H+ + Phosphate in the cytoplasm. Acylphosphatase (EC 3.6.1.7), no gene assigned.
- 3-Phospho-D-glycerate + NAD+ -> 3-Phosphohydroxypyruvate + H+ + NADH in the cytoplasm. Phosphoglycerate dehydrogenase (EC 1.1.1.95), no gene assigned.
- 3-Phospho-D-glycerate + ATP C10H12N5O13P3 <-> 3-Phospho-D-glyceroyl phosphate + ADP C10H12N5O10P2 in the cytoplasm. Phosphoglycerate kinase (EC 2.7.2.3), no gene assigned.
- D-Glycerate 2-phosphate <-> 3-Phospho-D-glycerate in the cytoplasm. Phosphoglycerate mutase (EC 5.4.2.1, 5.4.2.11, 5.4.2.12), no gene assigned.
- Glyceraldehyde 3-phosphate -> Methylglyoxal + Phosphate in the cytoplasm. Methyglyoxylate synthase 2 (from g3p), no gene assigned.
- Glyceraldehyde 3-phosphate + Sedoheptulose 7-phosphate <-> D-Erythrose 4-phosphate + D-Fructose 6-phosphate in the cytoplasm. Transaldolase (EC 2.2.1.2), no gene assigned.
- D-Erythrose 4-phosphate + xu5p-D <-> D-Fructose 6-phosphate + Glyceraldehyde 3-phosphate in the cytoplasm. Transketolase (EC 2.2.1.1), no gene assigned.
- D-Fructose 6-phosphate + gln-L -> D-Glucosamine 6-phosphate + glu-L in the cytoplasm. Glutamine-fructose-6-phosphate transaminase (EC 2.6.1.16), no gene assigned.
- Acetyl-CoA + D-Glucosamine 6-phosphate -> N-Acetyl-D-glucosamine 6-phosphate + CoA + H+ in the cytoplasm. ACGAM6PSi, no gene assigned.
- N-Acetyl-D-glucosamine 6-phosphate <-> N-Acetyl-D-glucosamine 1-phosphate in the cytoplasm. Phosphoacetylglucosamine mutase (EC 5.4.2.3), no gene assigned.
- N-Acetyl-D-glucosamine 1-phosphate + H+ + UTP C9H11N2O15P3 -> Diphosphate + UDP-N-acetyl-D-glucosamine in the cytoplasm. UDP-N-acetylglucosamine diphosphorylase (EC 2.7.7.23), no gene assigned.
- 0.1 Dolichol phosphate, human liver homolog + UDP-N-acetyl-D-glucosamine -> 0.1 N-Acetyl-D-glucosaminyldiphosphodolichol, human liver homolog + UMP C9H11N2O9P in the cytoplasm. UDP-GlcNAc:dolichol-phosphate GlcNAc phosphotransferase (liver), no gene assigned.
- 0.1 N-Acetyl-D-glucosaminyldiphosphodolichol, human liver homolog + UDP-N-acetyl-D-glucosamine -> 0.1 N,N'-Diacetylchitobiosyldiphosphodolichol, human liver homolog + H+ + UDP C9H11N2O12P2 in the cytoplasm. UDP-GlcNAc:N-acetyl-D-glucosaminyl diphosphodolichol N-acetyl-D-glucosaminyltransferase (liver), no gene assigned.
- 0.1 N,N'-Diacetylchitobiosyldiphosphodolichol, human liver homolog + GDP-D-mannose -> GDP C10H12N5O11P2 + H+ + 0.1 Beta-D-Mannosyldiacetylchitobiosyldiphosphodolichol, human liver homolog in the cytoplasm. GDPmannose:chitobiosyldiphosphodolichol beta-D-mannosyltransferase (liver), no gene assigned.
- GDP-D-mannose + 0.1 Beta-D-Mannosyldiacetylchitobiosyldiphosphodolichol, human liver homolog -> GDP C10H12N5O11P2 + H+ + 0.1 Alpha-D-mannosyl-beta-D-mannosyl-diacylchitobiosyldiphosphodolichol, human liver homolog in the cytoplasm. Glycolipid 1,3-alpha-D-mannosyltransferase (liver), no gene assigned.
- GDP-D-mannose + 0.1 Alpha-D-mannosyl-beta-D-mannosyl-diacylchitobiosyldiphosphodolichol, human liver homolog -> GDP C10H12N5O11P2 + H+ + 0.1 (alpha-D-mannosyl)2-beta-D-mannosyl-diacetylchitobiosyldiphosphodolichol, human liver homolog in the cytoplasm. Glycolipid 1,6-alpha-D-mannosyltransferase (liver), no gene assigned.
- GDP-D-mannose + 0.1 (alpha-D-mannosyl)2-beta-D-mannosyl-diacetylchitobiosyldiphosphodolichol, human liver homolog -> GDP C10H12N5O11P2 + H+ + 0.1 (alpha-D-mannosyl)3-beta-D-mannosyl-diacetylchitodiphosphodolichol, human liver homolog in the cytoplasm. Glycolipid 1,2-alpha-D-mannosyltransferase (liver), no gene assigned.
- GDP-D-mannose + 0.1 (alpha-D-mannosyl)3-beta-D-mannosyl-diacetylchitodiphosphodolichol, human liver homolog -> GDP C10H12N5O11P2 + H+ + 0.1 (alpha-D-Mannosyl)4-beta-D-mannosyl-diacetylchitobiosyldiphosphodolichol, human liver homolog in the cytoplasm. Glycolipid 1,2-alpha-D-mannosyltransferase (liver), no gene assigned.
- DCMP C9H12N3O7P + UTP C9H11N2O15P3 <-> DCDP C9H12N3O10P2 + UDP C9H11N2O12P2 in the cytoplasm. Cytidylate kinase (dCMP,UTP), no gene assigned.
- DCMP C9H12N3O7P + DGTP C10H12N5O13P3 <-> DCDP C9H12N3O10P2 + DGDP C10H12N5O10P2 in the cytoplasm. Cytidylate kinase (dCMP,dGTP), no gene assigned.
- DCMP C9H12N3O7P + DCTP C9H12N3O13P3 <-> 2 DCDP C9H12N3O10P2 in the cytoplasm. Cytidylate kinase (dCMP,dCTP), no gene assigned.
- DATP C10H12N5O12P3 + DCMP C9H12N3O7P <-> DADP C10H12N5O9P2 + DCDP C9H12N3O10P2 in the cytoplasm. Cytidylate kinase (dCMP,dATP), no gene assigned.
- DAMP C10H12N5O6P + DATP C10H12N5O12P3 <-> 2 DADP C10H12N5O9P2 in the cytoplasm. Adenylate kinase (d form), no gene assigned.
- ATP C10H12N5O13P3 + DADP C10H12N5O9P2 <-> ADP C10H12N5O10P2 + DATP C10H12N5O12P3 in the cytoplasm. Nucleoside-diphosphate kinase (ATP:dADP) (EC 2.7.4.6), no gene assigned.
- DATP C10H12N5O12P3 + UMP C9H11N2O9P <-> DADP C10H12N5O9P2 + UDP C9H11N2O12P2 in the cytoplasm. UMP kinase (dATP), no gene assigned.
- ATP C10H12N5O13P3 + UDP C9H11N2O12P2 <-> ADP C10H12N5O10P2 + UTP C9H11N2O15P3 in the cytoplasm. Nucleoside-diphosphate kinase (ATP:UDP) (EC 2.7.4.6), no gene assigned.
- ATP C10H12N5O13P3 + Ammonium + UTP C9H11N2O15P3 -> ADP C10H12N5O10P2 + CTP C9H12N3O14P3 + 2 H+ + Phosphate in the cytoplasm. CTP synthase  NH3 (EC 6.3.4.2), no gene assigned.
- CTP C9H12N3O14P3 + H+ + N-Trimethyl-2-aminoethylphosphonate -> CMP-N-trimethyl-2-aminoethylphosphonate + Diphosphate in the cytoplasm. Choline-phosphate cytidylyltransferase (EC 2.7.7.15), no gene assigned.
- CTP C9H12N3O14P3 + 0.1 Dolichol, human liver homolog -> CDP C9H12N3O11P2 + 0.1 Dolichol phosphate, human liver homolog + H+ in the cytoplasm. Dolichol kinase, human (liver), no gene assigned.
- CDP C9H12N3O11P2 + Reduced thioredoxin -> DCDP C9H12N3O10P2 + H2O + Oxidized thioredoxin in the cytoplasm. Ribonucleoside-diphosphate reductase (CDP) (EC 1.17.4.1), no gene assigned.
- ATP C10H12N5O13P3 + DCMP C9H12N3O7P <-> ADP C10H12N5O10P2 + DCDP C9H12N3O10P2 in the cytoplasm. Cytidylate kinase (dCMP) (EC 2.7.4.13, 2.7.4.14, 2.7.4.25), no gene assigned.
- DCMP C9H12N3O7P + GTP C10H12N5O14P3 <-> DCDP C9H12N3O10P2 + GDP C10H12N5O11P2 in the cytoplasm. Cytidylate kinase (dCMP)(GTP), no gene assigned.
- DCDP C9H12N3O10P2 + H2O -> DCMP C9H12N3O7P + H+ + Phosphate in the cytoplasm. Nucleoside-diphosphatase (dCDP) (EC 3.6.1.12, 3.6.1.6), no gene assigned.
- DCMP C9H12N3O7P + H+ + H2O <-> DUMP C9H11N2O8P + Ammonium in the cytoplasm. DCMP deaminase (EC 3.5.4.12), no gene assigned.
- DUMP C9H11N2O8P + H2O -> Deoxyuridine + Phosphate in the cytoplasm. 5'-nucleotidase (dUMP) (EC 3.1.3.5, 3.1.3.89), no gene assigned.
- ATP C10H12N5O13P3 + Deoxyuridine -> ADP C10H12N5O10P2 + DUMP C9H11N2O8P + H+ in the cytoplasm. Deoxyuridine kinase (ATP:Deoxyuridine) (EC 2.7.1.145, 2.7.1.21), no gene assigned.
- DUMP C9H11N2O8P + 5,10-Methylenetetrahydrofolate -> 7,8-Dihydrofolate + DTMP C10H13N2O8P in the cytoplasm. Thymidylate synthase (EC 2.1.1.45), no gene assigned.
- ATP C10H12N5O13P3 + DTMP C10H13N2O8P <-> ADP C10H12N5O10P2 + DTDP C10H13N2O11P2 in the cytoplasm. DTMP kinase (EC 2.7.4.12, 2.7.4.13, 2.7.4.9), no gene assigned.
- ATP C10H12N5O13P3 + DTDP C10H13N2O11P2 <-> ADP C10H12N5O10P2 + DTTP C10H13N2O14P3 in the cytoplasm. Nucleoside-diphosphate kinase (ATP:dTDP) (EC 2.7.4.6), no gene assigned.
- DTMP C10H13N2O8P + H2O -> Phosphate + Thymidine C10H14N2O5 in the cytoplasm. 5'-nucleotidase (dTMP) (EC 3.1.3.35, 3.1.3.5, 3.1.3.89), no gene assigned.
- ATP C10H12N5O13P3 + Thymidine C10H14N2O5 -> ADP C10H12N5O10P2 + DTMP C10H13N2O8P + H+ in the cytoplasm. Thymidine kinase (ATP:thymidine) (EC 2.7.1.145, 2.7.1.21), no gene assigned.
- DCMP C9H12N3O7P + H2O -> Deoxycytidine + Phosphate in the cytoplasm. 5'-nucleotidase (dCMP) (EC 3.1.3.5, 3.1.3.89), no gene assigned.
- Deoxycytidine + H+ + H2O -> Deoxyuridine + Ammonium in the cytoplasm. Deoxycytidine deaminase (EC 3.5.4.5), no gene assigned.
- ATP C10H12N5O13P3 + DCDP C9H12N3O10P2 <-> ADP C10H12N5O10P2 + DCTP C9H12N3O13P3 in the cytoplasm. Nucleoside-diphosphate kinase (ATP:dCDP) (EC 2.7.4.6), no gene assigned.
- DCTP C9H12N3O13P3 + UMP C9H11N2O9P <-> DCDP C9H12N3O10P2 + UDP C9H11N2O12P2 in the cytoplasm. UMP kinase (dCTP), no gene assigned.
- ATP C10H12N5O13P3 + UMP C9H11N2O9P <-> ADP C10H12N5O10P2 + UDP C9H11N2O12P2 in the cytoplasm. UMP kinase (EC 2.7.4.14, 2.7.4.22, 2.7.4.4), no gene assigned.
- CTP C9H12N3O14P3 + UMP C9H11N2O9P <-> CDP C9H12N3O11P2 + UDP C9H11N2O12P2 in the cytoplasm. UMP kinase (CTP), no gene assigned.
- UMP C9H11N2O9P + UTP C9H11N2O15P3 <-> 2 UDP C9H11N2O12P2 in the cytoplasm. UMP kinase (UTP), no gene assigned.
- GTP C10H12N5O14P3 + UMP C9H11N2O9P <-> GDP C10H12N5O11P2 + UDP C9H11N2O12P2 in the cytoplasm. UMP kinase (GTP), no gene assigned.
- DGTP C10H12N5O13P3 + UMP C9H11N2O9P <-> DGDP C10H12N5O10P2 + UDP C9H11N2O12P2 in the cytoplasm. UMP kinase (dGTP), no gene assigned.
- ATP C10H12N5O13P3 + DGMP C10H12N5O7P <-> ADP C10H12N5O10P2 + DGDP C10H12N5O10P2 in the cytoplasm. Deoxyguanylate kinase (dGMP:ATP) (EC 2.7.4.12, 2.7.4.13, 2.7.4.8), no gene assigned.
- ATP C10H12N5O13P3 + DGDP C10H12N5O10P2 <-> ADP C10H12N5O10P2 + DGTP C10H12N5O13P3 in the cytoplasm. Nucleoside-diphosphate kinase (ATP:dGDP) (EC 2.7.4.6), no gene assigned.
- H+ + NADPH + Oxidized thioredoxin -> NADP+ + Reduced thioredoxin in the cytoplasm. Thioredoxin reductase (NADPH) (EC 1.6.4.5, 1.8.1.9), no gene assigned.
- GDP C10H12N5O11P2 + Reduced thioredoxin -> DGDP C10H12N5O10P2 + H2O + Oxidized thioredoxin in the cytoplasm. Ribonucleoside-diphosphate reductase (GDP) (EC 1.17.4.1), no gene assigned.
- 0.1 Dolichol phosphate, human liver homolog + GDP-D-mannose -> 0.1 Dolichyl phosphate D-mannose, human liver homolog + GDP C10H12N5O11P2 in the cytoplasm. Dolichyl-phosphate D-mannosyltransferase (liver), no gene assigned.
- 0.1 Dolichol phosphate, human liver homolog + UDPglucose -> 0.1 Dolichyl beta-D-glucosyl phosphate, human liver homolog + UDP C9H11N2O12P2 in the cytoplasm. UDPglucose:dolichyl-phosphate beta-D-glucosyltransferase (liver), no gene assigned.
- CTP C9H12N3O14P3 + 0.1 Dolichol, human uterine homolog -> CDP C9H12N3O11P2 + 0.1 Dolichol phosphate, human uterine homolog + H+ in the cytoplasm. Dolichol kinase, human (uterus), no gene assigned.
- 0.1 Dolichol phosphate, human uterine homolog + GDP-D-mannose -> 0.1 Dolichyl phosphate D-mannose, human uterine homolog + GDP C10H12N5O11P2 in the cytoplasm. Dolichyl-phosphate D-mannosyltransferase (uterus), no gene assigned.
- 0.1 Dolichol phosphate, human uterine homolog + UDP-N-acetyl-D-glucosamine -> 0.1 N-Acetyl-D-glucosaminyldiphosphodolichol, human uterine homolog + UMP C9H11N2O9P in the cytoplasm. UDP-GlcNAc:dolichol-phosphate GlcNAc phosphotransferase (uterus), no gene assigned.
- 0.1 N-Acetyl-D-glucosaminyldiphosphodolichol, human uterine homolog + UDP-N-acetyl-D-glucosamine -> 0.1 N,N'-Diacetylchitobiosyldiphosphodolichol, human uterine homolog + H+ + UDP C9H11N2O12P2 in the cytoplasm. UDP-GlcNAc:N-acetyl-D-glucosaminyl diphosphodolichol N-acetyl-D-glucosaminyltransferase (uterus), no gene assigned.
- 0.1 N,N'-Diacetylchitobiosyldiphosphodolichol, human uterine homolog + GDP-D-mannose -> GDP C10H12N5O11P2 + H+ + 0.1 Beta-D-Mannosyldiacetylchitobiosyldiphosphodolichol, human uterine homolog in the cytoplasm. GDPmannose:chitobiosyldiphosphodolichol beta-D-mannosyltransferase (uterus), no gene assigned.
- GDP-D-mannose + 0.1 Beta-D-Mannosyldiacetylchitobiosyldiphosphodolichol, human uterine homolog -> GDP C10H12N5O11P2 + H+ + 0.1 Alpha-D-mannosyl-beta-D-mannosyl-diacylchitobiosyldiphosphodolichol, human uterine homolog in the cytoplasm. Glycolipid 1,3-alpha-D-mannosyltransferase (uterus), no gene assigned.
- GDP-D-mannose + 0.1 Alpha-D-mannosyl-beta-D-mannosyl-diacylchitobiosyldiphosphodolichol, human uterine homolog -> GDP C10H12N5O11P2 + H+ + 0.1 (alpha-D-mannosyl)2-beta-D-mannosyl-diacetylchitobiosyldiphosphodolichol, human uterine homolog in the cytoplasm. Glycolipid 1,6-alpha-D-mannosyltransferase (uterus), no gene assigned.
- GDP-D-mannose + 0.1 (alpha-D-mannosyl)2-beta-D-mannosyl-diacetylchitobiosyldiphosphodolichol, human uterine homolog -> GDP C10H12N5O11P2 + H+ + 0.1 (alpha-D-mannosyl)3-beta-D-mannosyl-diacetylchitodiphosphodolichol, human uterine homolog in the cytoplasm. Glycolipid 1,2-alpha-D-mannosyltransferase (uterus), no gene assigned.
- GDP-D-mannose + 0.1 (alpha-D-mannosyl)3-beta-D-mannosyl-diacetylchitodiphosphodolichol, human uterine homolog -> GDP C10H12N5O11P2 + H+ + 0.1 (alpha-D-Mannosyl)4-beta-D-mannosyl-diacetylchitobiosyldiphosphodolichol, human uterine homolog in the cytoplasm. Glycolipid 1,2-alpha-D-mannosyltransferase (uterus), no gene assigned.
- H2O + UMP C9H11N2O9P -> Phosphate + Uridine in the cytoplasm. 5'-nucleotidase (UMP) (EC 3.1.3.5), no gene assigned.
- ATP C10H12N5O13P3 + Uridine -> ADP C10H12N5O10P2 + H+ + UMP C9H11N2O9P in the cytoplasm. Uridine kinase  ATPUridine (EC 2.7.1.213, 2.7.1.48), no gene assigned.
- 0.1 Dolichol phosphate, human uterine homolog + UDPglucose -> 0.1 Dolichyl beta-D-glucosyl phosphate, human uterine homolog + UDP C9H11N2O12P2 in the cytoplasm. UDPglucose:dolichyl-phosphate beta-D-glucosyltransferase (uterus), no gene assigned.
- CTP C9H12N3O14P3 + Ethanolamine phosphate C2H7NO4P + H+ -> CDPethanolamine C11H19N4O11P2 + Diphosphate in the cytoplasm. Phosphoethanolamine cytidyltransferase (EC 2.7.7.14), no gene assigned.
- CDPethanolamine C11H19N4O11P2 + Diacylglycerol (homo sapiens) -> CMP C9H12N3O8P + H+ + Phosphatidylethanolamine (homo sapiens) in the cytoplasm. Ethanolamine phosphotransferase (EC 2.7.8.1), no gene assigned.